NFATC3: innate immunity interactions
Curated in InnateDB. Organism: Homo sapiens.

- Complex of 3 interactors (physical association). anti bait coimmunoprecipitation, epithelial cell, embryonic kidney cell line, PMID 15857835
- Complex of 3 interactors (physical association). two hybrid, PMID 16260608; anti bait coimmunoprecipitation, fibroblast, embryonic fibroblast cell line, PMID 16260608
- Complex of 3 interactors (physical association; IL2 dna). electrophoretic mobility supershift assay, epithelial cell, gastric cancer cell line, PMID 15980153
- Complex of 3 interactors (physical association; Sftpd dna). electrophoretic mobility supershift assay, epithelial cell, lung, PMID 15173172
- Complex of 3 interactors (physical interaction). pull down, PMID 16260608
- Complex of 3 interactors (physical interaction; TNF dna). DNase I footprinting, PMID 16027109; electrophoretic mobility shift assay, PMID 16027109
- Complex of 3 interactors (transcriptional regulation; TNFSF11 dna). chromatin immunoprecipitation assay, oral squamous cell carcinoma cell line, PMID 19671684
- NFATC3 interacts with CXCR5 (physical association; CXCR5 dna). electrophoretic mobility shift assay, myeloblast, promyelocytic leukemia cell line, PMID 14993281